Cel, carboxyl ester lipase (Mus musculus)
=========================================

Lipid-related gene in the LIPID MAPS Proteome Database (LMP001107). Gene ID 12613. UniProt Q3V2H7.

Synonyms: 1810036E18Rik; BAL
Map Location: 2 A3 2 19.38 cM
Similarity: Belongs to the type-B carboxylesterase/lipase family.
GO function: acylglycerol lipase activity (IBA); carboxylic ester hydrolase activity (IBA)
GO process: ceramide catabolic process (IMP); cholesterol catabolic process (IEA); pancreatic juice secretion (IEA)
GO component: cytosol (IBA); extracellular space (IBA); extracellular vesicular exosome (IEA)
Domains: Alpha/Beta hydrolase fold; Carboxylesterase type B, active site; Carboxylesterase type B, conserved site; Carboxylesterase, type B